MNXR188870: Starch synthase (300 glc units) (chloroplast)

Reaction: 300 ADP-alpha-D-glucose + H2O = Starch n=300 repeat units (80 repeat units amylose, 220 repeat units amylopectin, corresponds to maize starch) + 300 ADP
Not balanced or not checked.
Compounds:
- ADP-alpha-D-glucose (MNXM1105977; chebi:57498), C16H23N5O15P2, charge -2, SMILES NC1=NC=NC2=C1N=CN2[C@@H]1O[C@H](COP(=O)([O-])OP(=O)([O-])O[C@H]2O[C@H](CO)[C@@H](O)[C@H](O)[C@H]2O)[C@@H](O)[C@H]1O
- H2O (WATER; mnx:WATER), H2O, charge 0, SMILES [H]O[H]
- Starch n=300 repeat units (80 repeat units amylose, 220 repeat units amylopectin, corresponds to maize starch) (MNXM146233; biggM:starch300)
- ADP (MNXM40333; chebi:456216), C10H12N5O10P2, charge -3, SMILES NC1=NC=NC2=C1N=CN2[C@@H]1O[C@H](COP(=O)([O-])OP(=O)([O-])[O-])[C@@H](O)[C@H]1O

The same reaction in each source database:
- BiGG STARCH300S (Starch synthase (300 glc units) (chloroplast)): 300 ADP C10H12N5O10P2 + 300 H+ + Starch n=300 repeat units (80 repeat units amylose, 220 repeat units amylopectin, corresponds to maize starch) = 300 ADPglucose C16H23N5O15P2 + H2O H2O
- ModelSEED rxn35511 (starch synthase (300 glc units) (chloroplast); R_STARCH300S; starch synthase (300 glc units)): H2O + 300 ADPglucose = 300 ADP + 300 H+ + starch n=300 repeat units (80 repeat units amylose, 220 repeat units amylopectin, corresponds to maize starch)
